Organism: Homo sapiens

Regulation collected from pathway and interaction resources:
- TGFBR1 (TGF-beta receptor type-1) acts on [this gene product] [HPRD, PhosphoPoint; PMID 15761153]
- AR (Androgen receptor) regulates transcription of [this gene product] [HTRIdb; PMID 20610535]
- FOXP3 (Forkhead box protein P3) regulates transcription of [this gene product] [HTRIdb; PMID 20554955]
- Binding partners, no direction known: KRTAP12-4 [HuRI, IntAct; PMID 32296183]; MTUS2 [HuRI, IntAct; PMID 31515488, 32296183]; SKP1 [HPRD, Lit-BM-17, SPIKE; PMID 16169070, 26087183]

Intercellular roles and location: intracellular

Target: FBXO34
Identifier: Q9NWN3
Protein name: F-box only protein 34